# uncharacterized protein
KEGG ortholog K09781

Functional classification
* KEGG Orthology (KO) > Not Included in Pathway or Brite > Poorly characterized > Function unknown

Genes in model organisms
* Escherichia coli K-12 MG1655: yedI
* Mycobacterium tuberculosis H37Rv: Rv3092c
* Pseudomonas aeruginosa PAO1: PA1857

Cross-references
* COG: COG2354
